Pathway figure: AsAP2 transcriptionally activates ferulate 5-hydroxylase, diverting ferulic acid metabolism toward lignin biosynthesis in Angelica sinensis
Paper: AsAP2 transcriptionally activates ferulate 5-hydroxylase, diverting ferulic acid metabolism toward lignin biosynthesis in Angelica sinensis. Zhuojia Wu, et al. Sci Rep. 2026;16(NA). PMC12847691, F1

Caption: Schematic pathway of phenylpropanoid and lignin biosynthesis3–5,8
